Pathway: glycerophospholipid metabolism
Organism: Nitratidesulfovibrio vulgaris (strain DP4) (Desulfovibrio vulgaris)

Class: Membrane lipid metabolism

Member: Glycerol-3-phosphate dehydrogenase [NAD(P)+], gene gpsA (Dvul_0226), UniProt A1V9Y4, EC 1.1.1.94
  dihydroxyacetone phosphate + NADH + H(+) => sn-glycerol 3-phosphate + NAD(+) [RHEA:11092]
  dihydroxyacetone phosphate + NADPH + H(+) => sn-glycerol 3-phosphate + NADP(+) [RHEA:11096]
  Location: Cytoplasm
  Evidence for the pathway: by sequence model
